PaaR - Deinococcus-Thermus
Deinococcus-Thermus, RegPrecise 3

Biological process: Phenylacetic acid degradation
Effector: Phenylacetyl-CoA
Regulator family: TetR
Regulator type: Transcription factor
Regulation mode: repressor
Genomes: Thermus thermophilus HB27 (13 genes); Thermus aquaticus Y51MC23 (13 genes)
Most common sites: CGAACGGCCGTTAGTTTG, CTAACAAACGACCGTTAG, GAAGCAAACGTTAGTTAG, CTAACAAGCGATCGTTAG

Regulated gene orthologs, most conserved first:
- livK (Putative branched-chain amino acid ABC transporter, substrate-binding component): 2 of 2 genomes (TTC0597, TaqDRAFT_5266)
- livH (Putative branched-chain amino acid ABC transporter, permease component): 2 of 2 genomes (TTC0598, TaqDRAFT_5265)
- livF (Putative branched-chain amino acid ABC transporter, permease component 2): 2 of 2 genomes (TTC0599, TaqDRAFT_5264)
- livM (Putative branched-chain amino acid ABC transporter, ATPase component): 2 of 2 genomes (TTC0600, TaqDRAFT_5263)
- paaI (Phenylacetic acid degradation protein PaaI, thioesterase): 2 of 2 genomes (TTC0601, TaqDRAFT_5262)
- paaK (Phenylacetate-coenzyme A ligase (EC 6.2.1.30)): 2 of 2 genomes (TTC0602, TaqDRAFT_5261)
- paaY (thioesterase superfamily protein): 2 of 2 genomes (TTC0603, TaqDRAFT_5260)
- paaR (Transcriptional regulator of phenylacetic acid degradation, TetR family): 2 of 2 genomes (TTC0609, TaqDRAFT_5253)
- paaA (Phenylacetate-CoA oxygenase, PaaA subunit): 2 of 2 genomes (TTC0608, TaqDRAFT_5254)
- paaB (Phenylacetate-CoA oxygenase, PaaB subunit): 2 of 2 genomes (TTC0607, TaqDRAFT_5255)
- paaC (Phenylacetate-CoA oxygenase, PaaC subunit): 2 of 2 genomes (TTC0606, TaqDRAFT_5256)
- paaD (Phenylacetate-CoA oxygenase, PaaD subunit): 2 of 2 genomes (TTC0605, TaqDRAFT_5257)
- paaZ (Aldehyde dehydrogenase (EC 1.2.1.3), PaaZ): 2 of 2 genomes (TTC0604, TaqDRAFT_5258)
